Pathway figure: Pathway mapping of OPC differentiation inducer genes
Paper: Convergent Functional Genomics of Oligodendrocyte Differentiation Identifies Multiple Autoinhibitory Signaling Circuits  . Rosanna Pescini Gobert, et al. Mol Cell Biol. 2009 Mar;29(6):1538-1553. PMC2648232, F6
Possible Homo sapiens genes, matched automatically to the figure's text: NLGN3, DUSP10, DLG4, TRPC4, MBP, PTPRJ, PLP1, PTPRR, TSPAN2, TGFB3

Caption: Pathway mapping of OPC differentiation inducer genes. Genes for siRNAs that induced differentiation in Oli-neu and confirmed in OPCs (see the list) were groupwise analyzed in the context of established gene-gene interactions using Ingenuity Pathway analysis software. Lines correspond to direct (physical) interactions (enzyme-substrate, yeast two-hybrid, or immunoprecipitation; dashed lines represent indirect interactions, e.g., induction).
